Organism: Homo sapiens

Subunits
E3 ubiquitin-protein ligase CBL-B (CBLB, UniProt Q13191), EC 6.3.2.-. E3 ubiquitin-protein ligase which accepts ubiquitin from specific E2 ubiquitin-conjugating enzymes, and transfers it to substrates, generally promoting their degradation by the proteasome. Negatively regulates TCR (T-cell receptor), BCR (B- cell receptor) and FCER1 (high affinity immunoglobulin epsilon receptor) signal transduction pathways. In naive T-cells, inhibits VAV1 activation upon TCR engagement and imposes a requirement for CD28 costimulation for proliferation and IL-2 production. Also acts by promoting PIK3R1/p85 ubiquitination, which impairs its recruitment to the TCR and subsequent activation. In activated T- cells, inhibits PLCG1 activation and calcium mobilization upon restimulation and promotes anergy. In B-cells, acts by ubiquitinating SYK and promoting its proteasomal degradation. May also be involved in EGFR ubiquitination and internalization
Epidermal growth factor receptor (EGFR, UniProt P00533), EC 2.7.10.1. Isoform 2 may act as an antagonist of EGF action
SH3 domain-containing kinase-binding protein 1 (SH3KBP1, UniProt Q96B97). Adapter protein involved in regulating diverse signal transduction pathways. Involved in the regulation of endocytosis and lysosomal degradation of ligand-induced receptor tyrosine kinases, including EGFR and MET/hepatocyte growth factor receptor, through a association with CBL and endophilins. The association with CBL, and thus the receptor internalization, may inhibited by an interaction with PDCD6IP and/or SPRY2. Involved in regulation of ligand-dependent endocytosis of the IgE receptor. Attenuates phosphatidylinositol 3-kinase activity by interaction with its regulatory subunit (By similarity). May be involved in regulation of cell adhesion; promotes the interaction between TTK2B and PDCD6IP. May be involved in the regulation of cellular stress response via the MAPK pathways through its interaction with MAP3K4. Is involved in modulation of tumor necrosis factor mediated apoptosis. Plays a role in the regulation of cell morphology and cytoskeletal organization. Required in the control of cell shape and migration.

Enzyme or complex: SH3KBP1-CBLB-EGFR complex